Relations of Homo sapiens OR2G6 in Comparative Toxicogenomics Database, through Pathway Commons

OR2G6 is affected by Resveratrol [PMID 23557933]; benzo[a]pyrene [PMID 27901495]; paracetamol [PMID 22230336].